Organism: Staphylococcus aureus (strain MSSA476)

Sub-pathway: L-seryl-tRNA(Sec) from L-serine and tRNA(Sec)
Step 1 of 1: Serine--tRNA ligase, gene serS (SAS0009), UniProt Q6GD81, EC 6.1.1.11
  tRNA(Ser) + L-serine + ATP = L-seryl-tRNA(Ser) + AMP + diphosphate + H(+) [RHEA:12292]
  tRNA(Sec) + L-serine + ATP = L-seryl-tRNA(Sec) + AMP + diphosphate + H(+) [RHEA:42580]
  Location: Cytoplasm
  Function: Catalyzes the attachment of serine to tRNA(Ser). Is also able to aminoacylate tRNA(Sec) with serine, to form the misacylated tRNA L-seryl-tRNA(Sec), which will be further converted into selenocysteinyl-tRNA(Sec).
  Evidence for the pathway: by sequence model

Pathway: selenocysteinyl-tRNA(Sec) biosynthesis (aminoacyl-trna biosynthesis) in Staphylococcus aureus (strain MSSA476).
